2-cyanoethylene oxide
Rattus norvegicus, Comparative Toxicogenomics Database, MeSH C033154

Effects on cell and tissue processes:
- 2-cyanoethylene oxide results in increased DNA modification, in Cell-Free System (PMID 32529823)
- [2-cyanoethylene oxide results in increased DNA modification] which results in increased abundance of 7-N-(2-oxoethyl)guanine, in Cell-Free System (PMID 32529823)
